A glycan

[Properties]
- Mass: 3024.7 (Asn)
- Composition: (Gal)3 (GlcNAc)5 (LFuc)1 (Man)3 (Neu5Ac)2 (Neu5Gc)1 (Asn)1

The glycan described above: (Gal)3 (GlcNAc)5 (LFuc)1 (Man)3 (Neu5Ac)2 (Neu5Gc)1 (Asn)1
KEGG glycan G04008

[Cross-references]
- CCSD
- GlyTouCan: G34931KK
- JCGGDB: JCGG-STR029340
